Relations of Homo sapiens ITPKA in Comparative Toxicogenomics Database, through Pathway Commons
Pathway Commons computed the links between genes from records about chemicals. Many just mean that two genes share a chemical or a treatment in the cited papers.

ITPKA controls expression of NQO1 [PMID 21479225].
ITPKA is affected by 2,3,7,8-tetrachlorodibenzodioxine [PMID 20106945, 21632981, 22298810, 26377647]; Arsenic [PMID 32525701]; Delta(9)-tetrahydrocannabinol [PMID 18163980]; N(alpha)-methyl-L-tryptophan [PMID 31054353]; all-trans-retinoic acid [PMID 23724009]; aristolochic acid A [PMID 33212167]; benzo[a]pyrene [PMID 20106945, 22228805]; benzo[e]pyrene [PMID 30157460]; bisphenol A [PMID 31601247]; boron molecular entity [PMID 30684454]; butanal [PMID 26079696]; caffeine [PMID 35688186]; copper(II) sulfate [PMID 19549813]; cyclosporin A [PMID 20106945, 25562108, 27989131]; diazinon [PMID 22964155]; fulvestrant [PMID 31601247]; methapyrilene [PMID 30157460]; paracetamol [PMID 29067470, 33387578]; perfluorononanoic acid [PMID 32588087]; perfluorooctanoic acid [PMID 32588087]; phenobarbital [PMID 19084549, 19159669]; quercetin [PMID 21632981]; sunitinib [PMID 31533062]; valproic acid [PMID 21427059, 23179753, 29154799].